Reaction: a proteinogenic amino acid (MNXM1075) + leukotriene C4 (MNXM1371560) = leukotriene D4 (MNXM162546) + 5-L-GLUTAMYL-L-AMINO-ACID (MNXM730666)
Not balanced or not checked.
Compounds:
- a proteinogenic amino acid (MNXM1075; metacycM:Amino-Acids-20), C2H4NO2*, charge 0, SMILES [*][C@H]([NH3+])C(=O)[O-]
- leukotriene C4 (MNXM1371560; chebi:57973), C30H45N3O9S, charge -2, SMILES CCCCC/C=C\C/C=C\C=C\C=C\[C@@H](SC[C@H](NC(=O)CC[C@H]([NH3+])C(=O)[O-])C(=O)NCC(=O)[O-])[C@@H](O)CCCC(=O)[O-]
- leukotriene D4 (MNXM162546; chebi:63166), C25H39N2O6S, charge -1, SMILES CCCCC/C=C\C/C=C\C=C\C=C\[C@@H](SC[C@H]([NH3+])C(=O)NCC(=O)[O-])[C@@H](O)CCCC(=O)[O-]
- 5-L-GLUTAMYL-L-AMINO-ACID (MNXM730666; seedM:cpd22139), C7H10N2O5*, charge -1, SMILES [*][C@H](NC(=O)CC[C@H]([NH3+])C(=O)[O-])C(=O)[O-]

The same reaction in each source database:
- ModelSEED: Leukotriene C4 + Amino-Acids-20 = LTD4 + 5-L-GLUTAMYL-L-AMINO-ACID

Names: leukotriene-C4 gamma-glutamyl transferase; RXN66-336.c; RXN66-336.v; RXN66-336.x; gamma-glutamyltransferase
EC numbers: 2.3.2.2 (gamma-glutamyltransferase)
Source identifiers: ModelSEED rxn26969, ModelSEED rxn28882, ModelSEED rxn37823
MetaNetX MNXR177933
